Possible Homo sapiens genes, matched automatically to the figure's text: RNF43, NOTUM, CBY1, NLK, APC, SOST, BAMBI, INVS, MCC, SIAH1, RBX1, RYK, SHE, ALB, DOCK2

Caption: Analysis of the effects of TPBG-KD on signaling pathways using KEGG. (A) Wnt signaling pathway. (B) Chemokine signaling pathway. Red, increased proteins; blue, decreased proteins; pink, identified proteins only in TPBG-KD cells; purple, identified proteins only in control cells
Paper: Proteomic Approach Using DIA-MS Identifies Morphogenesis-Associated
Proteins during Cardiac Differentiation of Human iPS Cells. Takaya Urasawa, et al. ACS Omega. 2025 Jan 14;10(1). PMC11740111, F5
Pathway figure: Analysis of the effects of TPBG-KD on signaling pathways using KEGG
